Pathway: lipid IV(A) biosynthesis
Organism: Acidovorax ebreus (strain TPSY) (Diaphorobacter sp. (strain TPSY))

Class: Glycolipid biosynthesis

Sub-pathway: lipid IV(A) from (3R)-3-hydroxytetradecanoyl-[acyl-carrier-protein] and UDP-N-acetyl-alpha-D-glucosamine
Step 2 of 6: UDP-3-O-acyl-N-acetylglucosamine deacetylase, gene lpxC (Dtpsy_2973), UniProt B9MFQ5, EC 3.5.1.108
  a UDP-3-O-[(3R)-3-hydroxyacyl]-N-acetyl-alpha-D-glucosamine + H2O = a UDP-3-O-[(3R)-3-hydroxyacyl]-alpha-D-glucosamine + acetate [RHEA:67816]
  Cofactors: Zn(2+)
  Function: Catalyzes the hydrolysis of UDP-3-O-myristoyl-N-acetylglucosamine to form UDP-3-O-myristoylglucosamine and acetate, the committed step in lipid A biosynthesis.
  Evidence for the pathway: by sequence model
Step 6 of 6: Tetraacyldisaccharide 4'-kinase, gene lpxK (Dtpsy_1554), UniProt B9MI83, EC 2.7.1.130
  a lipid A disaccharide + ATP = a lipid IVA + ADP + H(+) [RHEA:67840]
  Function: Transfers the gamma-phosphate of ATP to the 4'-position of a tetraacyldisaccharide 1-phosphate intermediate (termed DS-1-P) to form tetraacyldisaccharide 1,4'-bis-phosphate (lipid IVA).
  Evidence for the pathway: by sequence model
